Mutational Signatures in Breast Cancer: The Problem at the DNA Level
Mutational Signatures in Breast Cancer: The Problem at the DNA Level. Serena Nik-Zainal, et al. Clin Cancer Res. ;23(11):2617-2629. PMC5458139, F5

Based on the predominant cytosine mutagenesis at a TpC sequence context, the APOBEC family of enzymes has been implicated in causing both localised kataegis and genome-wide Signatures 2 and 13. (A) APOBECs cause DNA damage particularly on ssDNA, by deaminating cytosine into uracil. Uracil-N-glycosylase (UNG) first removes uracil before other components of the Base Excision Repair pathway restore the damaged DNA to its original state. If DNA is uncorrected and enters replication as uracil or an abasic site, then the possibilities are of generating C>T transition or C>G and C>A transversion mutations. (B) Although APOBECs are involved in both localised and genome-wide mutagenesis, there is mounting experimental and analytical evidence to support the hypotheses that these signatures arise by different mechanisms. Kataegis is believed to require a double-strand break (DSB) to arise first, before end-resection of the DSB leaves ssDNA exposed for APOBEC deamination (left-side panel). By contrast, APOBEC deamination that gives rise to Signatures 2 and 13 requires long stretches of ssDNA that could occur during uncoupling of the leading and lagging replication strands (right-side panel).

Text mining of the figure suggests these Homo sapiens genes: UNG, AIR, POLB, LIG3, AN
